Pathway figure: The role of TAK1 signaling in bone metastasis
Paper: TAK1-TAB2 signaling contributes to bone destruction by breast carcinoma cells. Alfiya Safina, et al. Mol Cancer Res. ;9(8):1042-1053. PMC3157546, F7
Candidate Homo sapiens genes, from OCR of the figure and alias matching: TAB2, TAB1, MMP9, MT-CO2, TNF
Candidate Mus musculus genes, from OCR of the figure and alias matching: Ce2, Il1b, Tab2, Tab1, Mmp9, mt-Co2, Tnf

Caption: Model for the role of TAK1 signaling in bone metastasis. (A) TGF-β and pro-inflammatory cytokines can activate TAK1 in tumor cells. TAK1 is likely to interact with the TAB2/TAB3-TRAF complex leading to activation of NFkB and up-regulation of MMP-9, COX2, IL8 and PTHrP. Expression of dnTAK1 (TAK1-K63W) hinders this signaling pathway in tumor cells. (B) In bone environment, the TAK1 signaling pathway in tumor cells promotes the “vicious cycle” leading to the disproportionate activity of osteoclasts and bone destruction.
